# BCL2-associated athanogene 2
KEGG ortholog K09556
Symbol: BAG2

Pathways
* Protein processing in endoplasmic reticulum (map04141)

Functional classification
* KEGG Orthology (KO) > Brite Hierarchies > Protein families: genetic information processing > Chaperones and folding catalysts
* Chaperones and folding catalysts > Other chaperones and cochaperones > BAG

Genes in model organisms
* Homo sapiens (human): BAG2
* Mus musculus (house mouse): Bag2
* Drosophila melanogaster (fruit fly): CG7945
* Caenorhabditis elegans (nematode): unc-23
* Rattus norvegicus (rat): Bag2
* Danio rerio (zebrafish): bag2

References
* Arndt V et al. BAG-2 acts as an inhibitor of the chaperone-associated ubiquitin ligase CHIP. Mol Biol Cell 16:5891-900 (2005) doi:10.1091/mbc.E05-07-0660
